Main molecular pathways activated in the presence or absence of nutrients
Oxidative stress and autophagy: the clash between damage and metabolic needs. G Filomeni, et al. Cell Death Differ. 2015 Mar;22(3):377-388. PMC4326572, Figure 1

Main molecular pathways activated in the presence or absence of nutrients. (a) The synergic import of leucine (Leu) and glutamine (Gln) (top left) results in mTORC1 recruitment to the lysosomal membrane and its subsequent activation by at least two distinct pathways. The first one proposes that cytosolic amino acids enter the lysosome and signal their presence to RAG-A and RAG-C (or RAG-B and RAG-D, not shown in the figure) through the lysosome-located proton pump v-ATPase and the multimolecular complex called Ragulator. The second pathway provides for the double deamination of Gln catalysed by the enzymes glutaminase (GLN) and glutamate dehydrogenase (GDH). This sequence of reactions subsequently generates glutamate (Glu) and α-ketoglutarate (αKG) that, by acting as co-substrate for prolyl hydroxylases (PHD), finally leads to RAG activation. GTP-bound RAG-A (or B) and GDP-bound RAG-C (or D) can then recruit mTORC1 to the lysosome membrane where it is activated by RHEB (middle left). Once activated, mTORC1 activates protein synthesis by phosphorylating 4EBP1 and p70S6K, and concomitantly inhibits autophagy by phosphorylating ULK1 complex at the level of ULK1 and Atg13 (bottom left). Glucose is taken up through specific transporters (GLUTs) and phosphorylated to glucose-6-phosphate (G6P) by hexokinase (the only mitochondrial isoform II, HKII, is shown in the top right side of the figure). G6P is then isomerized to fructose-6-phosphate (F6P), oxidized through the glycolytic pathway to generate pyruvate (Pyr) and acetyl-CoA that fuels the mitochondrial TCA cycle and the respiratory chain for the production of ATP (middle right) through the oxidative phosphorylation (OXPHOS). G6P can also undergo oxidation via the glucose-6-phosphate dehydrogenase (G6PDH)-mediated catalysis along the pentose phosphate pathway (middle right). In this way, electrons required for NADP+-to-NADPH reduction, and sugars needed for DNA de novo synthesis (e.g., ribulose-5-phosphate, R5P) are also provided (bottom right). (b) Upon amino acid deprivation, RAGs exchange nucleotides located in their binding sites (GTP with GDP or vice versa), thus leading to mTORC1 release from the lysosome membrane (top left). These 2 events are associated with the inhibitory binding of mTORC1 to HKII that takes place upon glucose deficiency and G6P level decrease (top right). This condition leads to a decrease of NADPH and ATP levels that finally result in a reduced antioxidant capacity of the cell (especially in regenerating the reduced thiol pool) (middle right) and in energetic stress that the cell attempts to counteract by the adenylate kinase (AK)-mediated conversion of ADP into ATP and AMP (centre). AMP increase induces to the activation of AMPK that inhibits protein synthesis by phosphorylating TSC2 and mTORC1 and activates autophagy by phospho-activating ULK1. Once activated, ULK1 phosphorylates its interactors (Atg13 and FIP200) and recruits microtubule-associated PI3K complex by means of an AMBRA1-mediated process to initiate the nucleation phase of autophagic vesicles from the endoplasmic reticulum (or mitochondria, not shown). Many other factors, such as Atg proteins coming from Golgi apparatus (e.g., Atg9) contribute to phagophore elongation and autophagosome formation (bottom)

Possible Homo sapiens genes, matched automatically to the figure's text: SLC1A5, RHEB, ULK1, ATG13, AMBRA1
